Malonylglycitin
KEGG compound C16197

## Properties
* Formula: C25H24O13
* Exact mass: 532.1217
* Mol weight: 532.45

## Reactions
* Glycitin + Malonyl-CoA <=> Malonylglycitin + CoA (R07719, EC 2.3.1.115)

## Pathways
* Isoflavonoid biosynthesis (map00943)

## Classification
* Lipids > PK  Polyketides > PK12 Flavonoids > PK1205 Isoflavonoids
* Phytochemical compounds > Flavonoids > Isoflavonoids > Isoflavones
* Glycosides > O-glycosides > Flavonoid glycosides > Isoflavones
* Dietary phytochemicals [br08012.html] > Flavonoids

## Cross-references
* PubChem: 47205505
* NIKKAJI: J759.938B
